CRYZ, crystallin, zeta (quinone reductase) (Homo sapiens)
=========================================================

Lipid-related gene in the LIPID MAPS Proteome Database (LMP003948). Gene ID 1429. UniProt Q08257.

Synonyms: -
Alternate names: quinone oxidoreductase; NADPH:quinone reductase
Map Location: 1p31.1
EC Number: 1.6.5.5
Summary: Crystallins are separated into two classes: taxon-specific, or enzyme, and ubiquitous. The latter class constitutes the major proteins of vertebrate eye lens and maintains the transparency and refractive index of the lens. The former class is also called phylogenetically-restricted crystallins. This gene encodes a taxon-specific crystallin protein which has NADPH-dependent quinone reductase activity distinct from other known quinone reductases. It lacks alcohol dehydrogenase activity although by similarity it is considered a member of the zinc-containing alcohol dehydrogenase family. Unlike other mammalian species, in humans, lens expression is low. Alternatively spliced transcript variants encoding different isoforms have been found for this gene. One pseudogene is known to exist. [provided by RefSeq, Sep 2008]
Catalytic Activity: NADPH + 2 quinone = NADP(+) + 2 semiquinone.
Function: Does not have alcohol dehydrogenase activity. Binds NADP and acts through a one-electron transfer process. Orthoquinones, such as 1,2-naphthoquinone or 9,10-phenanthrenequinone, are the best substrates (in vitro). May act in the detoxification of xenobiotics. Interacts with (AU)-rich elements (ARE) in the 3'-UTR of target mRNA species. Enhances the stability of mRNA coding for BCL2. NADPH binding interferes with mRNA binding.
Similarity: Belongs to the zinc-containing alcohol dehydrogenase family. Quinone oxidoreductase subfamily.
Subcellular Location: Cytoplasm .
Subunit: Homotetramer. {ECO
Tissue Specificity: Only very low amounts in the lens.
GO function: mRNA 3'-UTR binding (IDA); NADPH binding (IDA); NADPH:quinone reductase activity (IDA); zinc ion binding (IEA)
GO process: protein homotetramerization (IPI); visual perception (TAS); xenobiotic catabolic process (IDA)
GO component: cytoplasm (IDA); cytosol (IDA); extracellular vesicular exosome (IDA); Golgi apparatus (IDA); intracellular membrane-bounded organelle (IDA)
Domains: Alcohol dehydrogenase GroES-like; Alcohol dehydrogenase superfamily, zinc-type; Alcohol dehydrogenase, C-terminal; GroES (chaperonin 10)-like; NAD(P)-binding domain; Quinone oxidoreductase/zeta-crystallin, conserved site